Automatic matches of the figure's words to Homo sapiens gene names (unchecked): CGAS, TBK1, IRF3

Caption: MHN Nanogenerators Induce Cascade Tumor Pyroptosis and cGAS-STING Activation. Under ultrasound irradiation, the MnO₂-based MHN nanogenerator releases NO, inducing mitochondrial dysfunction and caspase-1 /GSDMD-mediated pyroptosis. Pyroptosis releases cytoplasmic dsDNA, which, in combination with Mn²⁺ from degraded MnO₂, activates the cGAS-STING pathway. This results in type I interferon production, promoting DC maturation and CTL infiltration, thereby remodeling the immunosuppressive microenvironment
Paper: Leveraging the crosstalk between cGAS-STING and pyroptosis by nanomedicine to enhance antitumor immunity. Yumin Wang, et al. J Nanobiotechnology. 2026;24(NA). PMC13227771, F13
Pathway figure: MHN Nanogenerators Induce Cascade Tumor Pyroptosis and cGAS-STING Activation
